Coagulation factor XIa complex
Organism: Homo sapiens
Complex Portal accession: CPX-6205
Also called: FXI complex; Coagulation factor F11 complex; FXIa complex
Assembly: Heterodimer

A serine-type endopeptidase complex of the intrinsic blood coagulation pathway (contact activation pathway). Cleaves Arg-|-Ala and Arg-|-Val bonds of factor IX (P00740) by limited proteolysis to form active factor IXa (CPX-4945) and contributes to factor VIIa-TF complex (CPX-2808) activation. Also binds platelet glycoprotein Ib:IX:V complex. The coagulation pathway is terminated when fibrinogen is cleaved to fibrin which in turn polymerizes to produce a clot. Its zymogen form is activated by limited proteolysis by factor XIIa (CPX-6209) and thrombin (CPX-6222) to form active factor XIa. Inhibited by antithrombin (SERPINC1, P01008).

Properties: Unlike most coagulation factors, FXIa probably doesn't directly bind calcium.

Gene Ontology: serine-type endopeptidase complex (GO:1905370); zymogen activation (GO:0031638); extracellular space (GO:0005615); blood coagulation, intrinsic pathway (GO:0007597); serine-type endopeptidase activity (GO:0004252); proteolysis (GO:0006508)

Components:
- F11 processed chain (Coagulation factor XI, UniProt P03951-PRO_0000027825), 1 copy
- F11 processed chain (Coagulation factor XI, UniProt P03951-PRO_0000027826), 1 copy

Disease: Factor XI deficiency [MONDO:0020587]: a coagulation disorder characterized by the partial or complete absence of factor XI activity in the blood.
EC: 3.4.21.27
Reactome: R-HSA-158234, R-HSA-158143
Evidence: physical interaction evidence used in manual assertion (ECO:0000353); wwpdb:5qtx
References: PMID 31932224, PMID 12524220